1,2-diacyl-sn-glycerol (Homo sapiens): relations recorded in HumanCyc
Pathway Commons derived these pairs by rule from the database's reactions. Any PMIDs belong to those reactions, and may not test the pair.

1,2-diacyl-sn-glycerol is produced from 1-phosphatidyl-1D-myo-inositol 4-phosphate; ceramide.